Regulon: IscR regulon
Species: Pseudomonas putida KT2440
Database: RegPrecise 3
Biological process: Iron-sulfur cluster biogenesis
Effector: Iron-sulfur cluster redox state
Regulator family: Rrf2
Regulator locus tag: PP0841
Regulog: IscR - Pseudomonadaceae
Regulator type: Transcription factor
Regulation mode: activator (repressor)
Size: 9 genes in 2 operons
Method: comparative genomics reconstruction; positions are relative to the first gene's start codon

Regulated operons:
- erpA. Site: ATTCTTGACCGATTTTCTCGGGAAA at -32 (score 6.9). Genes: erpA (PP0433): ErpA, essential respiratory protein A / probable iron binding protein from the HesB_IscA_SufA family.
- iscR-iscS-iscU-iscA-hscB-hscA-fdx-yfhJ. Site: ATAGTTGACTTAAATGCTCGGGAAT at -70 (score 7). Genes: iscR (PP0841): Iron-sulfur cluster regulator IscR; iscS (PP0842): Cysteine desulfurase (EC 2.8.1.7), IscS subfamily; iscU (PP0843): Iron-sulfur cluster assembly scaffold protein IscU; iscA (PP0844): Iron binding protein IscA for iron-sulfur cluster assembly; hscB (PP0845): Chaperone protein HscB; hscA (PP0846): Chaperone protein HscA; fdx (PP0847): ferredoxin, 2Fe-2S type, ISC system; yfhJ (PP0848): putative Fe-S cluster assembly protein.
